Organism: Escherichia coli K-12 MG1655
EC: 1.1.1.25
General function: Involved in nucleotide binding
Specific function: Shikimate + NADP(+) = 3-dehydroshikimate + NADPH

Pathways
Metabolic pathways (eco01100); Phenylalanine, tyrosine and tryptophan biosynthesis (ec00400)

Metabolites
3-Dehydro-shikimate; Gallic acid; Hydrogen ion; NADP; NADPH; Shikimic acid

Gene Ontology
Component: cell part; cytoplasm; intracellular part
Function: binding; catalytic activity; NADP or NADPH binding; nucleotide binding; oxidoreductase activity; oxidoreductase activity, acting on CH-OH group of donors; oxidoreductase activity, acting on the CH-OH group of donors, NAD or NADP as acceptor; shikimate 5-dehydrogenase activity
Process: metabolic process; oxidation reduction

References
PMID 3277621, PMID 9278503, PMID 16738553, PMID 10739937, PMID 12637497

Protein: Shikimate dehydrogenase (aroE, b3281, UniProt P15770)